Regulator: WRAP53 (WD repeat containing antisense to TP53)
Species: Homo sapiens
Database: CollecTRI2
Regulator class: candidate transcription cofactor
Content: signed links from curated resources and from text mining of abstracts (ExTRI2); counts in brackets are statements of an increase or a decrease

Activated targets (4):
- TP53 (tumor protein p53): ExTRI2 (7 up, 3 down); PMID 24626331, 19250907, 20494116, 19571673, 31387111, 27912092, 22471498, 24696455 and 7 more
- USP7 (ubiquitin specific peptidase 7): ExTRI2; PMID 28406480
- UHRF1 (ubiquitin like with PHD and ring finger domains 1): ExTRI2 (2 up, 1 down); PMID 36712589, 29516630
- ATR (ATR checkpoint kinase): ExTRI2; PMID 28607398

Repressed targets (2):
- SIRT4 (sirtuin 4): ExTRI2 (0 up, 2 down); PMID 36712589
- CDKN1A (cyclin dependent kinase inhibitor 1A): ExTRI2; PMID 33413389

Targets with no sign in the literature, given a positive sign by the database's default rules (1):
- SCARNA2 (small Cajal body-specific RNA 2): ExTRI2; PMID 30759234
